A compound

Properties
* Formula: C5H9N3O4
* Exact mass: 175.0593
* Mol weight: 175.14

Reactions
* this compound + H2O <=> L-Aspartate + Urea (R00777, EC 3.5.3.14)

The compound described above: N-Amidino-L-aspartate
KEGG compound C03139
Also called: N-Amidino-L-aspartic acid; Guanidinosuccinic acid

Cross-references
* CAS: 6133-30-8
* PubChem: 6028
* ChEBI: 17072
* NIKKAJI: J322.537B
